Esters
Mus musculus, Comparative Toxicogenomics Database, MeSH D004952

Effects on cell and tissue processes:
- Chlorpyrifos promotes the reaction [[Dietary Fats results in decreased carboxylic ester hydrolase activity] which results in decreased hydrolysis of Esters], in Liver (PMID 29935250)
- [Chlorpyrifos results in decreased carboxylic ester hydrolase activity] which results in decreased hydrolysis of Esters, in Liver (PMID 29935250)
- [Chlorpyrifos results in increased carboxylic ester hydrolase activity] which results in increased hydrolysis of Esters, in Adipose Tissue (PMID 29935250)
- Dietary Fats inhibits the reaction [[Chlorpyrifos results in increased carboxylic ester hydrolase activity] which results in increased hydrolysis of Esters], in Adipose Tissue (PMID 29935250)
- Dietary Fats promotes the reaction [[Chlorpyrifos results in decreased carboxylic ester hydrolase activity] which results in decreased hydrolysis of Esters], in Liver (PMID 29935250)
- [Dietary Fats results in decreased carboxylic ester hydrolase activity] which results in decreased hydrolysis of Esters, in Liver (PMID 29935250)
- [Dietary Fats results in decreased carboxylic ester hydrolase activity] which results in decreased hydrolysis of Esters, in Adipose Tissue (PMID 29935250)
